SOD3 (Homo sapiens): relations recorded in HumanCyc
The pairs below are inferred automatically from reactions and complexes. Any citations are for those, not for the pair itself.

SOD3 catalyses a step that follows the step catalysed by XDH [PMID 16087389].
SOD3 catalyses a step that precedes the step catalysed by EPX [PMID 16087389]; LPO [PMID 265188, 348097, 352945, 396883, 3349029, 3476950 and 27 more]; PRDX1 [PMID 16087389]; PRDX2 [PMID 16087389]; PXDN [PMID 6961438, 7172448, 15951440, 16087389, 19729652, 22842973 and 3 more]; PXDNL [PMID 16087389]; TPO [PMID 67547, 1722671, 6961438, 7172448, 16087389].